PCL5 (SGD:S000001113)
GO-CAM causal activity model. Organism: Saccharomyces cerevisiae S288C.

Annotated activities:
- PCL5 has cyclin-dependent protein serine/threonine kinase regulator activity [direct assay: PMID 12101234]
- PCL5 acts in regulation of protein stability [mutant phenotype: PMID 12101234]
- PCL5 acts in negative regulation of macroautophagy [mutant phenotype: PMID 20417603]
Other statements:
- PCL5 (located in nucleus) [direct assay: PMID 19218424]
- PCL5 (part of cyclin-dependent protein kinase holoenzyme complex) [physical interaction: PMID 16611745]